Reaction catalysed:
- xyloglucan + H2O = xyloglucan oligosaccharides
Pathways recorded on its proteins:
- Glucan metabolism; xyloglucan degradation (2)

Swiss-Prot proteins (19 in 16 organisms):
- Arabidopsis thaliana (Mouse-ear cress): XTH15 (Q38911), XTH31 (P93046)
- Aspergillus aculeatus: xgeA (O94218)
- Aspergillus clavatus (strain ATCC 1007 / CBS 513.65 / DSM 816 / NCTC 3887 / NRRL 1 / QM 1276 / 107): xgeA (A1CRJ0)
- Aspergillus fischeri (strain ATCC 1020 / DSM 3700 / CBS 544.65 / FGSC A1164 / JCM 1740 / NRRL 181 / WB 181) (Neosartorya fischeri): xgeA (A1D4F1)
- Aspergillus flavus (strain ATCC 200026 / FGSC A1120 / IAM 13836 / NRRL 3357 / JCM 12722 / SRRC 167): xgeA (B8N3L3)
- Aspergillus fumigatus (strain ATCC MYA-4609 / CBS 101355 / FGSC A1100 / Af293) (Neosartorya fumigata): xgeA (Q4WJU8)
- Aspergillus fumigatus (strain CBS 144.89 / FGSC A1163 / CEA10) (Neosartorya fumigata): xgeA (B0XNQ1)
- Aspergillus nidulans (strain FGSC A4 / ATCC 38163 / CBS 112.46 / NRRL 194 / M139) (Emericella nidulans): xgeA (Q5BG78)
- Aspergillus niger: xgeA (A1XP58)
- Aspergillus niger (strain ATCC MYA-4892 / CBS 513.88 / FGSC A1513): xgeA (A2Q877)
- Aspergillus oryzae (strain ATCC 42149 / RIB 40) (Yellow koji mold): xgeA (Q2UK93)
- Aspergillus terreus (strain NIH 2624 / FGSC A1156): xgeA (Q0CRC9)
- Bacteroides ovatus (strain ATCC 8483 / DSM 1896 / JCM 5824 / BCRC 10623 / CCUG 4943 / NCTC 11153): BACOVA_02653 (A7LXT7), BACOVA_02649 (A7LXT3)
- Botrytis cinerea (strain B05.10) (Noble rot fungus) (Botryotinia fuckeliana): XYG1 (A0A384JC04), XYG2 (A0A384JJA8)
- Phytophthora nicotianae (strain INRA-310) (Phytophthora parasitica): XEG1 (W2PEP3)
- Phytophthora sojae (strain P6497) (Soybean stem and root rot agent) (Phytophthora megasperma f. sp. glycines): XEG1 (G4ZHR2)

This is EC 3.2.1.151, xyloglucan-specific endo-beta-1,4-glucanase.
Other names: 1,4-beta-D-glucan glucanohydrolase; XEG; xyloglucanase; xyloglucan endo-beta-1,4-glucanase; xyloglucanendohydrolase
Class: Hydrolases (EC 3.-.-.-) > Glycosylases (EC 3.2.-.-) > Glycosidases, i.e. enzymes hydrolyzing O- and S-glycosyl compounds (EC 3.2.1.-)
Comments:
- The enzyme from Aspergillus aculeatus is specific for xyloglucan and does not hydrolyze other cell-wall components.
- The reaction involves endohydrolysis of 1,4-beta-D-glucosidic linkages in xyloglucan with retention of the beta-configuration of the glycosyl residues.
